ncf1 (ZFIN:ZDB-GENE-031006-6)
Organism: Danio rerio
Type: Gene Ontology causal activity model

Annotated activities:
- ncf1 acts causally upstream of or within respiratory burst [mutant phenotype: PMID 21551247]
- ncf1 acts causally upstream of or within defense response to fungus [mutant phenotype: PMID 21551247]